Relations of Homo sapiens SNORD19C in Comparative Toxicogenomics Database, through Pathway Commons
Gene-to-gene relations here were derived automatically, often by joining two papers through a shared chemical. They need not mean that one gene acts on the other.

SNORD19C has its expression controlled by NAT10 [PMID 35877022].
SNORD19C is affected by sodium arsenite [PMID 34032870].